Candidate Homo sapiens genes, from OCR of the figure and alias matching: DRD2, JUN, CASP3, TH, BDNF, APP, FOS, MAPK3, KRAS, CREB1, IGF1, EGF, TNF, NGF, AKT1, MAPK14, CAT, MAPK8

Caption: PPI network of the potential target genes and hub genes screen. (A) The PPI network of the potential target genes was constructed using STRING. (B) The most significant hub genes were obtained from the PPI network using Cytoscape and CytoHubba.
Paper: Krill Oil Alleviated Methamphetamine-Induced Memory Impairment via the MAPK Signaling Pathway and Dopaminergic Synapse Pathway. Qin Ru, et al. Front Pharmacol. 2021;12:756822. PMC8586701, F5
Pathway figure: Krill Oil Alleviated Methamphetamine-Induced Memory Impairment via the MAPK Signaling Pathway and Dopaminergic Synapse Pathway
